naa15a (ZFIN:ZDB-GENE-030131-2392)
Organism: Danio rerio
Type: Gene Ontology causal activity model

Annotated activities:
- naa15a acts causally upstream of or within myotome development [mutant phenotype: PMID 30502388]